pik3cg (ZFIN:ZDB-GENE-040426-2532)
Organism: Danio rerio
Type: Gene Ontology causal activity model

Annotated activities:
- pik3cg acts causally upstream of or within neutrophil chemotaxis [PMID 20159593]